Possible Homo sapiens genes, matched automatically to the figure's text: DLL4, VEGFA, VEGFD, VEGFC, FGF2, HIF1A

Caption: Schematic model of the network of gene expression co-regulation by IRES elements in stress conditions during tumoural progression. During tumour progression, the stress zone encompasses the growing tumour, but also its microenvironment. Both the tumour and the neo vessels, more particularly the Tip cells located at their extremity, which guide the neo vessels towards the tumour, are located in this unfavourable microenvironment. Hypoxia, nutrient starvation, and acidosis will irremediably induce the accumulation of unfolded protein in the reticulum of cells located in this area, leading to endoplasmic reticulum stress and UPR activation. Thus, in addition to transcriptional regulations, the activation of the PERK pathway will induce the co-regulation an UPR-dependent gene network containing IRES elements, revealing a translational regulon in which the synthesis of a cohort of angiogenic master regulator genes including VEGF-A,C,D, FGF-2, DLL4, and HIF1 is activated in response to ER stress. The fine-tuning of gene expression allows for efficient angiogenesis, which is a highly regulated process.
Paper: Translational Regulations in Response to Endoplasmic Reticulum Stress in Cancers. Manon Jaud, et al. Cells. 2020 Mar;9(3):540. PMC7140484, F3
Pathway figure: Network of gene expression co-regulation by IRES elements in stress conditions during tumoural progression
